Relations of Homo sapiens N,N'-diacetylchitobiose in Recon X, through Pathway Commons
These relations were computed from reaction records, so a cited paper may support only one of the underlying steps.

N,N'-diacetylchitobiose is produced from chitin [PMID 17267599].
N,N'-diacetylchitobiose is used to produce aldehydo-N-acetyl-D-glucosamine [PMID 758959, 2423070, 6219664, 10481922].